# TPP regulon

Organism: Thermoanaerobacter italicus Ab9
Source: RegPrecise 3
Regulator type: RNA regulatory element
Size: 4 genes in 3 operons
Method: comparative genomics reconstruction; positions are relative to the first gene's start codon

Regulated operons:
- thiT. Element: TTATGTCCGCTGGGG... at -166 (score 80). Genes: thiT (Thit_2199): Substrate-specific component ThiT of thiamin ECF transporter.
- thiC. Element: TTTGCCACATGGGGT... at -152 (score 81.8). Genes: thiC (Thit_1845): Thiamin biosynthesis protein ThiC.
- thiD-thiE. Element: ACAAATGCTAGGGGA... at -158 (score 86.2). Genes: thiD (ThiD): Phosphomethylpyrimidine kinase (EC 2.7.4.7); thiE (Thit_0601): Thiamin-phosphate pyrophosphorylase (EC 2.5.1.3).

Biological process: Thiamine biosynthesis
Effector: Thiamine pyrophosphate
Regulator family: RF00059
Regulog: TPP - Thermoanaerobacterales
